Reaction: FADH2 (MNXM1105762) + CO2 (MNXM13) + 3 H(+) (MNXM1) = FAD (MNXM1364149) + carbon monoxide(1+) (MNXM726638) + H2O (WATER)
Mass and charge balanced.
Compounds:
- FADH2 (MNXM1105762; chebi:58307), C27H33N9O15P2, charge -2, SMILES CC1=CC2=C(C=C1C)N(C[C@H](O)[C@H](O)[C@H](O)COP(=O)([O-])OP(=O)([O-])OC[C@H]1O[C@@H](N3C=NC4=C3N=CN=C4N)[C@H](O)[C@@H]1O)C1=C(N2)C(=O)NC(=O)N1
- CO2 (MNXM13; chebi:16526), CO2, charge 0, SMILES O=C=O
- H(+) (MNXM1; mnx:PROTON), H, charge 1, SMILES [H+]
- FAD (MNXM1364149; chebi:57692), C27H33N9O15P2, charge 0, SMILES CC1=CC2=C(C=C1C)N(C[C@H](O)[C@H](O)[C@H](O)COP(=O)(O)OP(=O)(O)OC[C@H]1O[C@@H](N3C=NC4=C3N=CN=C4N)[C@H](O)[C@@H]1O)C1=NC(=O)NC(=O)C1=N2
- carbon monoxide(1+) (MNXM726638; chebi:58072), CHO, charge 1, SMILES [H]C#[O+]
- H2O (WATER; mnx:WATER), H2O, charge 0, SMILES [H]O[H]

The same reaction in each source database:
- ModelSEED: H2O + FAD + CO = CO2 + H+ + FADH2

Names: carbon-monoxide:acceptor oxidoreductase; R_COORr

Source identifiers: ModelSEED rxn35273
MetaNetX MNXR180882
